Published model iPP668: Cell Envelope Biosynthesis
Organism: an organism that the file does not name
3 reactions.
The model file names no subsystems; reactions are grouped by the subsystem or pathway that their identifiers have in BiGG, VMH, KEGG or MetaCyc, so a group may be only a fragment of its pathway.

- f6p + gln-L → gam6p + glu-L in the cytoplasm. Glutamine-fructose-6-phosphate transaminase (EC 2.6.1.16), no gene assigned.
- gam1p ⇌ gam6p in the cytoplasm. Phosphoglucosamine mutase (EC 5.4.2.10), no gene assigned.
- h2o + mi1p-D → inost + pi in the cytoplasm. Myo-inositol 1-phosphatase (EC 3.1.3.25), no gene assigned.